Koduru2022 - Lactobacillus plantarum ATCC8014 (BioModels MODEL2210190006): Cysteine and methionine metabolism
Organism: Lactiplantibacillus plantarum
29 reactions and 20 genes.

1. formylmethionine deformylase, EC 3.5.1.31
   N-Formyl-L-methionine + H2O -> Formate + L-Methionine  (cytoplasm)
   Genes: COBRAProtein263 [CS400_RS12305] or COBRAProtein262 [CS400_RS09315]

2. methionine adenosyltransferase, EC 2.5.1.6
   ATP + H2O + L-Methionine -> S-Adenosyl-L-methionine + Phosphate + Diphosphate  (cytoplasm)
   Genes: COBRAProtein459 [CS400_RS05770]

3. homocysteine S-methyltransferase, EC 2.1.1.10
   S-Adenosyl-L-methionine + L-Homocysteine -> S-Adenosyl-L-homocysteine + H+ + L-Methionine  (cytoplasm)
   Genes: COBRAProtein374 [CS400_RS05755]

4. adenosylhomocysteine nucleosidase, EC 3.2.2.9
   S-Adenosyl-L-homocysteine + H2O -> Adenine + S-Ribosyl-L-homocysteine  (cytoplasm)
   Genes: COBRAProtein74 [CS400_RS09415]

5. S-(5-deoxy-D-ribos-5-yl)-L-homocysteine homocysteine-lyase [(4S)-4,5-dihydroxypentan-2,3-dione-forming], EC 4.4.1.21
   S-Ribosyl-L-homocysteine -> 4,5-dihydroxy-2,3-pentanedione + L-Homocysteine  (cytoplasm)
   Genes: COBRAProtein237 [CS400_RS03305]

6. O-Acetyl-L-homoserine acetate-lyase (adding methanethiol), EC 4.2.99.10
   O-Acetyl-L-homoserine + Hydrogen sulfide <-> Acetate + H+ + L-Homocysteine  (cytoplasm)
   Genes: COBRAProtein458 [CS400_RS10710]

7. O3-acetyl-L-serine:thiosulfate 2-amino-2-carboxyethyltransferase (reducing, L-cysteine-forming) O3-acetyl-L-serine acetate-lyase (thiosulfate-reducing, L-cysteine-forming), EC 2.5.1.49
   O-Acetyl-L-serine + H+ + Reduced thioredoxin + Thiosulfate <-> Acetate + L-Cysteine + Sulfite + Oxidized thioredoxin  (cytoplasm)
   Genes: COBRAProtein458 [CS400_RS10710]

8. O-acetylhomoserine/O-acetylserine sulfhydrylase, EC 4.2.99.10
   O-Acetyl-L-homoserine + Methanethiol <-> Acetate + H+ + L-Methionine  (cytoplasm)
   Genes: COBRAProtein458 [CS400_RS10710]

9. methionine g lyase, EC 4.4.1.11
   H2O + L-Methionine -> 2-Oxobutanoate + Methanethiol + Ammonium  (cytoplasm)
   Genes: COBRAProtein181 [CS400_RS01140]

10. methionine transaminase, EC 2.6.1.57
   2-Oxoglutarate + H+ + L-Methionine <-> 4-Methylthio-2-oxobutanoate + L-Glutamate  (cytoplasm)

11. aspartate transaminase, EC 2.6.1.3
   2-Oxoglutarate + L-Cysteine + H+ <-> L-Glutamate + Mercaptopyruvate  (cytoplasm)
   Genes: COBRAProtein112 [CS400_RS07595]

12. 5 methyltetrahydropteroyltriglutamate homocysteine S methyltransferase, EC 2.1.1.14
   5mthglu3 + L-Homocysteine <-> L-Methionine + thglu3  (cytoplasm)
   Genes: COBRAProtein483 [CS400_RS06035]

13. peptide-methionine (S)-S-oxide reductase, EC 1.8.4.11
   L-Methionine Sulfoxide + Reduced thioredoxin <-> H2O + L-Methionine + Oxidized thioredoxin  (cytoplasm)
   Genes: COBRAProtein797 [CS400_RS08615]

14. O-acetylhomoserine lysase (L-cysteine), EC 4.2.99.9
   O-Acetyl-L-homoserine + L-Cysteine -> Acetate + L-Cystathionine + H+  (cytoplasm)
   Genes: COBRAProtein460 [CS400_RS11070]

15. cystathionine g-lyase, EC 4.4.1.1
   L-Cystathionine + H2O -> 2-Oxobutanoate + L-Cysteine + Ammonium  (cytoplasm)
   Genes: COBRAProtein181 [CS400_RS01140] or COBRAProtein184 [CS400_RS14710] or COBRAProtein182 [CS400_RS11545] or COBRAProtein183 [CS400_RS12125]

16. Tryptophanase L cysteine, EC 4.4.1.1
   L-Cysteine + H2O -> Hydrogen sulfide + Ammonium + Pyruvate  (cytoplasm)
   Genes: COBRAProtein181 [CS400_RS01140]

17. cysteine synthase, EC 2.5.1.47
   O-Acetyl-L-serine + Hydrogen sulfide -> Acetate + L-Cysteine + H+  (cytoplasm)
   Genes: COBRAProtein180 [CS400_RS01145]

18. O-Succinyl-L-homoserine succinate-lyase (adding cysteine), EC 4.2.99.9
   L-Cysteine + O-Succinyl-L-homoserine -> L-Cystathionine + H+ + Succinate  (cytoplasm)
   Genes: COBRAProtein460 [CS400_RS11070]

19. cystathionine b-lyase, EC 4.4.1.8
   L-Cystathionine + H2O -> L-Homocysteine + Ammonium + Pyruvate  (cytoplasm)
   Genes: COBRAProtein181 [CS400_RS01140] or COBRAProtein184 [CS400_RS14710]

20. methionine synthase, EC 2.1.1.13
   5-Methyltetrahydrofolate + L-Homocysteine -> H+ + L-Methionine + 5,6,7,8-Tetrahydrofolate  (cytoplasm)
   Genes: COBRAProtein461 [CS400_RS06030] or COBRAProtein462 [CS400_RS11390]

21. cystathionine beta-synthase, EC 4.2.1.22
   L-Homocysteine + L-Serine <-> L-Cystathionine + H2O  (cytoplasm)
   Genes: COBRAProtein180 [CS400_RS01145]

22. S Adenosyl L methionine L homocysteine S methyltransferase, EC 2.1.1.10
   L-Homocysteine + S-Methyl-L-methionine -> H+ + 2 L-Methionine  (cytoplasm)
   Genes: COBRAProtein374 [CS400_RS05755]

23. O4-succinyl-L-homoserine:hydrogen sulfide S-(3-amino-3-carboxypropyl)transferase O-succinyl-L-homoserine succinate-lyase (adding hydrogen sulfide), EC 2.5.1.48
   Hydrogen sulfide + O-Succinyl-L-homoserine -> H+ + L-Homocysteine + Succinate  (cytoplasm)
   Genes: COBRAProtein460 [CS400_RS11070]

24. ribosylhomocysteinase, EC 3.2.1.148
   H2O + S-Ribosyl-L-homocysteine -> L-Homocysteine + D-Ribose  (cytoplasm)

25. Acetyl-CoA:L-homoserine O-acetyltransferase, EC 2.3.1.31
   Acetyl-CoA + L-Homoserine <-> O-Acetyl-L-homoserine + Coenzyme A  (cytoplasm)
   Genes: COBRAProtein387 [CS400_RS10715]

26. O-acetyl-L-homoserine acetate-lyase (L-homocysteine forming), EC 2.5.1.48
   O-Acetyl-L-homoserine + H+ + Reduced thioredoxin + Thiosulfate -> Acetate + L-Homocysteine + Sulfite + Oxidized thioredoxin  (cytoplasm)
   Genes: COBRAProtein460 [CS400_RS11070]

27. serine O-acetyltransferase, EC 2.3.1.30
   Acetyl-CoA + L-Serine <-> O-Acetyl-L-serine + Coenzyme A  (cytoplasm)
   Genes: COBRAProtein657 [CS400_RS01135]

28. homoserine O-succinyltransferase, EC 2.3.1.46
   L-Homoserine + Succinyl-CoA -> Coenzyme A + O-Succinyl-L-homoserine  (cytoplasm)
   Genes: COBRAProtein387 [CS400_RS10715]

29. O-Succinyl-L-homoserine succinate-lyase (deaminating 2-oxobutanoate-forming), EC 2.5.1.48
   H2O + O-Succinyl-L-homoserine -> 2-Oxobutanoate + H+ + Ammonium + Succinate  (cytoplasm)
   Genes: COBRAProtein460 [CS400_RS11070]